Pathway figure: Calcium signaling of primary chondrocytes and ATDC5 chondrogenic cells under osmotic stress and mechanical stimulation
Paper: Calcium signaling of primary chondrocytes and ATDC5 chondrogenic cells under osmotic stress and mechanical stimulation. Wen Li, et al. J Biomech. ;145:111388-111388. PMC10472919, F8
Possible Homo sapiens genes, matched automatically to the figure's text: FZD4, NMUR1, LPAR3, LGR6, MRGPRX3, MRGPRX4, GPR151, OXER1, GPRC6A, MRGPRX1, VN1R17P, GPR166P, GRM1, GRM2, GRM3, GRM4, GRM5, GRM6, GRM7, GRM8, CASR, GABBR1, GABBR2, GPR156, GPR158, GPR179, GPRC5A, GPRC5B, GPRC5C, GPRC5D, DAND5, HSPG2, PLCE1, PLCZ1, PLCB1, PLCB2, PLCB3, PLCB4, PLCD1, PLCD3, PLCD4, PLCG1, PLCG2, ATP8A2, TRPV4

Caption: Three essential calcium signaling pathways and their roles on the calcium responses in chondrocytes. Extracellular Ca2+ can enter the cells through TRPV4 and stretch-sensitive channels (SSC). Calcium influx can induce the release of ATP from vesicles. ATP can activate the G-protein coupled receptors (GPCR) on membrane, such as P2Y2 on chondrocytes, and further activate the PLC-IP3pathway. Activation of IP3 receptor (IP3R) can cause the release of Ca2+ from endoplasmic reticulum (ER). Physical stimuli transferred deeply to ER can also induce Ca2+ release.
